Organism: Pectobacterium carotovorum subsp. carotovorum (strain PC1)

Sub-pathway: L-histidine from 5-phospho-alpha-D-ribose 1-diphosphate
Step 1 of 9: ATP phosphoribosyltransferase, gene hisG (PC1_1745), UniProt C6DF77, EC 2.4.2.17
  1-(5-phospho-beta-D-ribosyl)-ATP + diphosphate = 5-phospho-alpha-D-ribose 1-diphosphate + ATP [RHEA:18473]
  Cofactors: Mg(2+)
  Regulation: Feedback inhibited by histidine.
  Location: Cytoplasm
  Evidence for the pathway: by sequence model
Step 4 of 9: 1-(5-phosphoribosyl)-5-[(5-phosphoribosylamino)methylideneamino] imidazole-4-carboxamide isomerase, gene hisA (PC1_1740), UniProt C6DF72, EC 5.3.1.16
  1-(5-phospho-beta-D-ribosyl)-5-[(5-phospho-beta-D-ribosylamino)methylideneamino]imidazole-4-carboxamide = 5-[(5-phospho-1-deoxy-D-ribulos-1-ylimino)methylamino]-1-(5-phospho-beta-D-ribosyl)imidazole-4-carboxamide [RHEA:15469]
  Location: Cytoplasm
  Evidence for the pathway: by sequence model
Step 5 of 9: Imidazole glycerol phosphate synthase subunit HisF, gene hisF (PC1_1739), UniProt C6DF71, EC 4.3.2.10
  5-[(5-phospho-1-deoxy-D-ribulos-1-ylimino)methylamino]-1-(5-phospho-beta-D-ribosyl)imidazole-4-carboxamide + L-glutamine = D-erythro-1-(imidazol-4-yl)glycerol 3-phosphate + 5-amino-1-(5-phospho-beta-D-ribosyl)imidazole-4-carboxamide + L-glutamate + H(+) [RHEA:24793]
  Location: Cytoplasm
  Evidence for the pathway: by sequence model
Step 7 of 9: Histidinol-phosphate aminotransferase, gene hisC (PC1_1743), UniProt C6DF75, EC 2.6.1.9
  L-histidinol phosphate + 2-oxoglutarate = 3-(imidazol-4-yl)-2-oxopropyl phosphate + L-glutamate [RHEA:23744]
  Cofactors: pyridoxal 5'-phosphate
  Evidence for the pathway: by sequence model

Pathway: L-histidine biosynthesis (amino-acid biosynthesis) in Pectobacterium carotovorum subsp. carotovorum (strain PC1).
